Enzyme: acetate CoA-transferase
EC 2.8.3.8
Class: Transferases > Transferring sulfur-containing groups > CoA-transferases
Systematic name: acyl-CoA:acetate CoA-transferase
Also called: acetate coenzyme A-transferase; butyryl CoA:acetate CoA transferase; butyryl coenzyme A transferase

Reaction:
- acyl-CoA + acetate = a fatty acid anion + acetyl-CoA

Reactions in KEGG:
- Acyl-CoA + Acetate <=> Fatty acid anion + Acetyl-CoA (R00393)
- Butanoyl-CoA + Acetate <=> Butanoic acid + Acetyl-CoA (R01179)
- Acetoacetyl-CoA + Acetate <=> Acetoacetate + Acetyl-CoA (R01359)
- 3-Hydroxy-5-oxohexanoate + Acetyl-CoA <=> 3-Hydroxy-5-oxohexanoyl-CoA + Acetate (R07832)

Substrates:
- acyl-CoA; acetate

Products:
- fatty acid anion; acetyl-CoA

Pathways:
- Aminobenzoate degradation (map00627)
- Butanoate metabolism (map00650)
- Metabolic pathways (map01100)
- Microbial metabolism in diverse environments (map01120)

Comment:
- The enzyme belongs to family I of CoA-transferases, which operate with a ping-pong kinetic mechanism. The reaction takes place in two half-reactions and involves the formation of a CoA thioester intermediate with a glutamate residue. Unlike EC 2.8.3.9, butyrate---acetoacetate CoA-transferase, this enzyme exhibits maximal activity using acetate as the CoA acceptor. Substrate range depends on the specific enzyme. Typical substrates include butanoyl-CoA and pentanoyl-CoA.

Orthologs:
- acetate CoA/acetoacetate CoA-transferase beta subunit (atoA, K01035): E. coli atoA
- acetate CoA-transferase (ydiF, K19709): E. coli ydiF
- acetate CoA/acetoacetate CoA-transferase alpha subunit (atoD, K01034): E. coli atoD

History:
- EC 2.8.3.8 created 1972

References:
- Vanderwinkel E et al. Growth of Escherichia coli on fatty acids: requirement for coenzyme A transferase activity. Biochem Biophys Res Commun 33:902-8 (1968) PMID:4884054
- Rangarajan ES et al. Crystallographic trapping of the glutamyl-CoA thioester intermediate of family I CoA transferases. J Biol Chem 280:42919-28 (2005) PMID:16253988
